Caption: Overexpression of GATA5 inhibits prostate cancer progression by regulating PLAGL2 via the FAK/PI3K/AKT pathway.
Paper: Overexpression of GATA5 Inhibits Prostate Cancer Progression by Regulating PLAGL2 via the FAK/PI3K/AKT Pathway. Qinghua Wang, et al. Cancers (Basel). 2022 May;14(9):2074. PMC9099954, F9
Pathway figure: Overexpression of GATA5 Inhibits Prostate Cancer Progression by Regulating PLAGL2 via the FAK/PI3K/AKT Pathway
